Drug: Vofatamab (USAN)
KEGG drug D11445

Properties
* Formula: C6496H10040N1716O2050S44
* Exact mass: 146296.1844
* Mol weight: 146386.43
* Type: Peptide Monoclonal antibody
* Sequence: (Heavy chain) EVQLVESGGG LVQPGGSLRL SCAASGFTFT STGISWVRQA PGKGLEWVGR IYPTSGSTNY ADSVKGRFTI SADTSKNTAY LQMNSLRAED TAVYYCARTY GIYDLYVDYT EYVMDYWGQG TLVTVSSAST KGPSVFPLAP SSKSTSGGTA ALGCLVKDYF PEPVTVSWNS GALTSGVHTF PAVLQSSGLY SLSSVVTVPS SSLGTQTYIC NVNHKPSNTK VDKKVEPKSC DKTHTCPPCP APELLGGPSV FLFPPKPKDT LMISRTPEVT CVVVDVSHED PEVKFNWYVD GVEVHNAKTK PREEQYNSTY RVVSVLTVLH QDWLNGKEYK CKVSNKALPA PIEKTISKAK GQPREPQVYT LPPSREEMTK NQVSLTCLVK GFYPSDIAVE WESNGQPENN YKTTPPVLDS DGSFFLYSKL TVDKSRWQQG NVFSCSVMHE ALHNHYTQKS LSLSPGK (Light chain) DIQMTQSPSS LSASVGDRVT ITCRASQDVD TSLAWYKQKP GKAPKLLIYS ASFLYSGVPS RFSGSGSGTD FTLTISSLQP EDFATYYCQQ STGHPQTFGQ GTKVEIKRTV AAPSVFIFPP SDEQLKSGTA SVVCLLNNFY PREAKVQWKV DNALQSGNSQ ESVTEQDSKD STYSLSSTLT LSKADYEKHK VYACEVTHQG LSSPVTKSFN RGEC (Disulfide bridge: H22-H96, H154-H210, H230-L214, H236-H'236, H239-H'239, H271-H331, H377-H435, H'22-H'96, H'154-H'210, H'230-L'214, H'271-H'331, H'377-H'435, L23-L88, L134-L194, L'23-L'88, L'134-L'194)

Efficacy
* Antineoplastic, Anti-FGFR-3 antibody

Targets
* FGFR3 (CD333)

Classification
* Target-based classification of drugs > Protein kinases > Receptor tyrosine kinases (RTK) > FGFR family > FGFR3 (CD333)

Comment
* Treatment of relapsed or refractory advanced urothelial cell carcinoma (UCC)

Cross-references
* CAS: 1312305-12-6
* PubChem: 384585422
